Structure of nicotinamide showing its detoxification pathway that consumes methyl groups and produces N-methyl-nicotinamide that is metabolically active but then excreted
Nicotinamide and Demographic and Disease transitions: Moderation is Best. Adrian C Williams, et al. Int J Tryptophan Res. 2019;12:1178646919855940. PMC6610439, F12

Structure of nicotinamide showing its detoxification pathway that consumes methyl groups and produces N-methyl-nicotinamide that is metabolically active but then excreted. MNAM indicates N1-methylnicotinamide; NAM, nicotinamide; NNMT, nicotinamide N-methyltransferase; SAH, S-adenosylhomocysteine; SAM, S-adenosylmethionine.
